Baat, bile acid-Coenzyme A: amino acid N-acyltransferase (Mus musculus)
============================================================

Lipid-related gene in the LIPID MAPS Proteome Database (LMP005502). Gene ID 12012. UniProt Q91X34.

Synonyms: AI118337; AI158864; BAT
Map Location: 4 B1 4 26.51 cM
EC Number: 2.3.1.65
Biophysicochemical Properties: Kinetic parameters: KM=1.9 mM for taurine;
Catalytic Activity: Choloyl-CoA + glycine = CoA + glycocholate. {ECO:0000269 PubMed:9215542}.
Catalytic Activity: Palmitoyl-CoA + H(2)O = CoA + palmitate. {ECO:0000269 PubMed:9215542}.
Function: Involved in bile acid metabolism. In liver hepatocytes catalyzes the second step in the conjugation of C24 bile acids (choloneates) to taurine before excretion into bile canaliculi. The major components of bile are cholic acid and chenodeoxycholic acid. In a first step the bile acids are converted to an acyl-CoA thioester, either in peroxisomes (primary bile acids deriving from the cholesterol pathway), or cytoplasmic at the endoplasmic reticulum (secondary bile acids). May catalyze the conjugation of primary or secondary bile acids, or both. The conjugation increases the detergent properties of bile acids in the intestine, which facilitates lipid and fat-soluble vitamin absorption. In turn, bile acids are deconjugated by bacteria in the intestine and are recycled back to the liver for reconjugation (secondary bile acids). May also act as an acyl-CoA thioesterase that regulates intracellular levels of free fatty acids. In vitro, catalyzes the hydrolysis of long- and very long-chain saturated acyl-CoAs to the free fatty acid and coenzyme A (CoASH), and conjugates glycine to these acyl-CoAs (By similarity). {ECO:0000250}.
Similarity: Belongs to the C/M/P thioester hydrolase family. {ECO:0000305}.
Subcellular Location: Cytoplasm {ECO:0000250}. Peroxisome {ECO:0000250}. Note=Cytoplasmic or/and peroxisomal. {ECO:0000250}.
Subunit: Monomer. {ECO:0000250}.
Tissue Specificity: Highly expressed in liver, kidney, gallbladder, proximal intestine and distal intestine. Weakly expressed in adrenal gland, lung, brain and muscle. {ECO:0000269 PubMed:12810727, ECO:0000269 PubMed:9215542}.
KEGG pathways: Bile secretion; Peroxisome; Primary bile acid biosynthesis
GO function: carboxylic ester hydrolase activity (IEA); glycine N-choloyltransferase activity (IEA); medium-chain acyl-CoA hydrolase activity (IEA); N-acyltransferase activity (IDA); palmitoyl-CoA hydrolase activity (IEA); very long chain acyl-CoA hydrolase activity (IEA)
GO process: acyl-CoA metabolic process (IEA); bile acid biosynthetic process (IEA); bile acid conjugation (IEA); bile acid metabolic process (IDA); fatty acid metabolic process (IEA); glycine metabolic process (IEA); liver development (IEA); organ regeneration (IEA); taurine metabolic process (IEA)
GO component: cytosol (IDA); peroxisome (IEA)
Domains: Acyl-CoA thioester hydrolase/bile acid-CoA amino acid N-acetyltransferase; Acyl-CoA thioesterase, long chain; Alpha/Beta hydrolase fold; BAAT/Acyl-CoA thioester hydrolase C-terminal